SgaR2 regulon
Streptococcus uberis 0140J, RegPrecise 3

Biological process: Ascorbate utilization
Effector: SgaB2, ascorbate-specific PTS system, EIIB component; HPr, phosphocarrier protein
Regulator family: BglG
Regulator locus tag: SUB1761
Regulog: SgaR2 - Streptococcaceae
Regulator type: Transcription factor
Size: 5 genes in 1 operons
Method: comparative genomics reconstruction; positions are relative to the first gene's start codon

Regulated operons:
- sgaR2-sgaB2-sgaT2-tktN-tktC. Site: AAATTGTGCTCAAATA at -70 (score 5.5). Genes: sgaR2 (SUB1761): Ascorbate utilization transcriptional regulator SgaR2, BglG family; sgaB2 (SUB1760): Ascorbate-specific PTS system, EIIB component (EC 2.7.1.69); sgaT2 (SUB1759): Ascorbate-specific PTS, EIIC component; tktN (SUB1758): Transketolase, N-terminal section (EC 2.2.1.1); tktC (SUB1757): Transketolase, C-terminal section (EC 2.2.1.1).
